glucosinolate biosynthesis from dihomomethionine

Source: MetaCyc pathway diagram

Identifier: PWYQT-4471

Processes:
1. 2 O2 + L-dihomomethionine + 2 a reduced [NADPH-hemoprotein reductase] => 3 H2O + 2 an oxidized [NADPH-hemoprotein reductase] + (E)-5-(methylsulfanyl)pentanal oxime + CO2
   catalysed by: CYP79F1
2. a reduced [NADPH-hemoprotein reductase] + (E)-5-(methylsulfanyl)pentanal oxime + O2 => 1-(methylsulfanyl)-5-aci-nitropentane + H2O + an oxidized [NADPH-hemoprotein reductase]
3. 1-(methylsulfanyl)-5-aci-nitropentane + glutathione => H2O + (E)-1-(glutathion-S-yl)-N-hydroxy-ω-(methylsulfanyl)pentan-1-imine
4. (E)-1-(glutathion-S-yl)-N-hydroxy-ω-(methylsulfanyl)pentan-1-imine + H2O => (E)-1-(L-cysteinylglycin-S-yl)-N-hydroxy-ω-(methylsulfanyl)pentan-1-imine + glu
   catalysed by: AT4G30530
5. H2O + (E)-1-(L-cysteinylglycin-S-yl)-N-hydroxy-ω-(methylsulfanyl)pentan-1-imine => (E)-1-(L-cystein-S-yl)-N-hydroxy-ω-(methylsulfanyl)pentan-1-imine + gly
6. H2O + (E)-1-(L-cystein-S-yl)-N-hydroxy-ω-(methylsulfanyl)pentan-1-imine => ammonium + (E)-N-hydroxy-5-(methylsulfanyl)pentimidothioate + pyruvate
   catalysed by: AT2G20610
7. H2O + (E)-1-(L-cysteinylglycin-S-yl)-N-hydroxy-ω-(methylsulfanyl)pentan-1-imine => L-seryl-glycine + (E)-N-hydroxy-5-(methylsulfanyl)pentimidothioate
   catalysed by: AT2G20610
8. UDP-α-D-glucose + (E)-N-hydroxy-5-(methylsulfanyl)pentimidothioate => H+ + 4-(methylsulfanyl)butyl-desulfoglucosinolate + UDP
   catalysed by: UGT74B1
9. 4-(methylsulfanyl)butyl-desulfoglucosinolate + PAPS => 3',5'-ADP + 4-(methylthio)butyl-glucosinolate + H+
   catalysed by: AtST5b; AtST5c
10. NADPH + H+ + O2 + 4-(methylthio)butyl-glucosinolate => NADP+ + glucoraphanin + H2O
   catalysed by: glucosinolate S-oxygenase 4; glucosinolate S-oxygenase 1; glucosinolate S-oxygenase 3; glucosinolate S-oxygenase 2
11. O2 + glucoraphanin => H+ + gluconapin + methanesulfonate
   catalysed by: ω-(methylsulfinyl)alkyl glucosinolate dioxygenase
12. gluconapin + A(H2) + O2 => H2O + ξ-progoitrin + A
   catalysed by: At2g25450
13. benzoyl-CoA + ξ-progoitrin => coenzyme A + 2-benzoyloxy-3-butenylglucosinolate
14. sinapoyl-CoA + ξ-progoitrin => 2-sinapoyloxy-3-butenylglucosinolate + coenzyme A
15. glucoraphanin => 4-hydroxybutylglucosinolate
16. 4-hydroxybutylglucosinolate + benzoyl-CoA => 4-benzoyloxybutylglucosinolate + coenzyme A
17. sinapoyl-CoA + 4-hydroxybutylglucosinolate => coenzyme A + 4-sinapoyloxybutylglucosinolate
